KMT2C: pathway-derived functional interactions
Reactome functional interaction network. Organism: Homo sapiens.

KMT2C acts on [catalysis, same complex, same reaction, shared input] POLR2A, POLR2B, POLR2C, POLR2D, POLR2E, POLR2F, POLR2G, POLR2H, POLR2I, POLR2J, POLR2K, POLR2L.
KMT2C acts on [catalysis, same complex, shared input] EP300, NCOA3, RARA, RARG, RXRA.
KMT2C acts on [catalysis, shared input] AJUBA, EED, EZH2, HDAC3, NCOR1, RBBP4, RBBP7, SUZ12.
KMT2C acts on and is inhibited (-) by [activation, inhibition, same complex, same reaction, shared input] EGR2.
KMT2C acts on and is inhibited (-) by [activation, inhibition] HDAC1, HOXB3, PRMT6, SIN3A.
KMT2C acts on and is inhibited (-) by [catalysis, inhibition, same complex, same reaction, shared input] H3-3A, H3C1, H3C15, H4C1.
KMT2C is acted on by [activation] HOXA1.
KMT2C is acted on by [expression control] ZBTB7A.
KMT2C is functionally linked, without direction, to [same complex, same reaction, shared input] ASH2L, DPY30, HOXB1, KDM6A, MEIS1, NCOA6, PAGR1, PAXIP1, PBX1, PKNOX1, RBBP5, WDR5.
KMT2C is functionally linked, without direction, to [same complex, shared input] CREBBP, CTCF, GATA1, JUN, KAT2B, MAFB, PAX6, PRMT1, RARB, YY1, ZFPM1.
KMT2C is functionally linked, without direction, to [same reaction, shared input] KMT2D.
KMT2C is functionally linked, without direction, to [same reaction] CNOT6, CNOT9, PIAS2, ZNF335.
KMT2C is functionally linked, without direction, to [shared input] PCGF2.
KMT2C is inhibited by (-) [inhibition, same complex, shared input] CBFB, RUNX1.